5-formyltetrahydrofolate cyclo-ligase (MTHFS, UniProt P49914)

Organism: Homo sapiens
Cofactors: Magnesium
EC: 6.3.3.2

Function:
Contributes to tetrahydrofolate metabolism. Helps regulate carbon flow through the folate-dependent one-carbon metabolic network that supplies carbon for the biosynthesis of purines, thymidine and amino acids.

Reactions catalysed:
Adenosine triphosphate + N5-Formyl-THF => Adenosine diphosphate + 5,10-Methenyltetrahydrofolic acid + Phosphate